Carbaryl: biotransformation pathway (enviPath, EAWAG-SOIL)

The route of degradation of 1-naphthyl-14C methylcarbamate was studied in 5 soils. A initial lag phase was identified in them. The dissipation seems to be soil dependent. Naphthol was observed only in a study reaching up to 34% of AR at 2 DAT. The presence of 14CO2 in the volatile traps means that under aerobic conditions 1-naphthyl 14C is lost as CO2. Bound residues varied between 18-60% AR. 6-50% AR was identified as carbaryl at the end of the studies.